Ubiquitination and proteolysis of phosphorylated CI

Organism: Drosophila melanogaster
Source: Reactome R-DME-209360

Part of: N-HH ligand not bound to PTC receptor complex

Spatzle (SPZ) dimer binding leads to Toll (TL) receptor homodimerisation and activation.
PMID: 14556242

Steps in order:

Reaction 1: SLMB binds to and ubiquitinates phosphorylated CI
Phosphorylated Cubitus Interruptus (CI) is now recognised by Slimb (SLMB), which is part of the SCF (Skp1, Cdc53, and F-box) ubiquitin ligase complex. CI associates with SLMB via its phosphorylated residues and is then ubiquitinated by the SCF ubiquitin ligase complex.
Inputs: COS:Phospho (16 sites) CI:FU:PKA-C1:SGG:CKIalpha:DCO + SLMB:SKPA:LIN19:ROC1A:EFF + UBI-P63E
Outputs: SLMB:SKPA:LIN19:ROC1A:EFF:COS:Phospho (16 sites) CI:UBI-P63E:FU:PKA-C1:SGG:CKIalpha:DCO
Takes place in: cytosol
Catalyst: SLMB:SKPA:LIN19:ROC1A:EFF:Phospho (4 sites) ARM:Phospho (3 sites) AXN:Phospho (6 sites) APC:PP2A:CKIalpha:DCO:SGG, ubiquitin-protein transferase activity (active unit: SLMB:SKPA:LIN19:ROC1A:EFF) (EC 6.3.2.19)
Where:
  COS:Phospho (16 sites) CI:FU:PKA-C1:SGG:CKIalpha:DCO = complex of SGG, FU, Phospho (16 sites) CI, COS, DCO, CKIalpha, PKA-C1
  Phospho (16 sites) CI: with O-phospho-L-serine at 838, O-phospho-L-serine at 856, O-phospho-L-serine at 892, O-phospho-L-serine at 841, O-phospho-L-serine at 844, O-phospho-L-serine at 859, O-phospho-L-serine at 862, O-phospho-L-serine at 895, O-phospho-L-serine at 852, O-phospho-L-serine at 884, O-phospho-L-serine at 888, O-phospho-L-serine at 855, O-phospho-L-serine at 858, O-phospho-L-serine at 891, O-phospho-L-threonine at 845, O-phospho-L-serine at 849
  SLMB:SKPA:LIN19:ROC1A:EFF = complex of SLMB, SKPA, EFF, ROC1A, LIN19 (Cul1)
  UBI-P63E = any of UBI-P63E 1, UBI-P63E 10, UBI-P63E 11 (RpS27A), UBI-P63E 12 (RpL40), UBI-P63E 2, UBI-P63E 3, UBI-P63E 4, UBI-P63E 5, UBI-P63E 6, UBI-P63E 7, UBI-P63E 8, UBI-P63E 9
  SLMB:SKPA:LIN19:ROC1A:EFF:COS:Phospho (16 sites) CI:UBI-P63E:FU:PKA-C1:SGG:CKIalpha:DCO = complex of COS:Phospho (16 sites) CI:FU:PKA-C1:SGG:CKIalpha:DCO, SLMB:SKPA:LIN19:ROC1A:EFF, UBI-P63E
  SLMB:SKPA:LIN19:ROC1A:EFF:Phospho (4 sites) ARM:Phospho (3 sites) AXN:Phospho (6 sites) APC:PP2A:CKIalpha:DCO:SGG = complex of SLMB:SKPA:LIN19:ROC1A:EFF, Phospho (4 sites) ARM:Phospho (3 sites) AXN:Phospho (6 sites) APC:PP2A:CKIalpha:DCO:SGG
  Phospho (4 sites) ARM:Phospho (3 sites) AXN:Phospho (6 sites) APC:PP2A:CKIalpha:DCO:SGG = complex of SGG, Phospho (6 sites) APC, Phospho (3 sites) AXN, Phospho (4 sites) ARM, PP2A, DCO, CKIalpha
  Phospho (6 sites) APC = any of Phospho (6 sites) APC, Phospho (6 sites) APC2
  Phospho (6 sites) APC2: with 6 x phosphorylated residue
  Phospho (3 sites) AXN: with O-phospho-L-serine at 529, O-phospho-L-threonine at 517, O-phospho-L-serine at 522
  Phospho (4 sites) ARM: with O-phospho-L-serine at 44, O-phospho-L-serine at 48, O-phospho-L-threonine at 52, O-phospho-L-serine at 56
  PP2A = complex of PP2A-29B, MTS, TWS
PMID: 16326393, 16386907, 17925225
Follows, from another pathway: Further phosphorylation of CI by CKIalphaepsilon (in Phosphorylation of CI)
Leads to: step 2

Reaction 2: Ubiquitinated and phosphorylated CI is partially degraded by the proteasome complex
Ubiquitinated and phosphorylated Cubitus Interruptus (CI) is processed by the proteasome complex resulting in a truncated product, CI75, with a C-terminus somewhere between residues 650-700 (Aza-Blanc et al., 1997) or 611-760 (Methot and Basler, 1999). It is thought that the zinc-finger domain and C-terminal simple sequences arrest proteasome digestion from the C-terminus. Some CI is likely to be fully proteolysed by the proteasome.
Inputs: SLMB:SKPA:LIN19:ROC1A:EFF:COS:Phospho (16 sites) CI:UBI-P63E:FU:PKA-C1:SGG:CKIalpha:DCO
Outputs: COS:FU:PKA-C1:SGG:CKIalpha:DCO + SLMB:SKPA:LIN19:ROC1A:EFF + CI75 + UBI-P63E
Takes place in: cytosol
Catalyst: 26S proteasome, endopeptidase activity
Where:
  COS:FU:PKA-C1:SGG:CKIalpha:DCO = complex of SGG, FU, COS, DCO, CKIalpha, PKA-C1
  26S proteasome = complex of DOX-A2 (Rpn3), PROSMA5 (Prosalpha5), RPN2, RPN5, PROS26.4 (Rpt2), RPT1, RPN6, RPN11, RPT4, RPN1, PROS35 (Prosalpha6), PROSbeta5, PROSbeta3, CG13779 (Sem1), PROS25 (Prosalpha2), PROSalpha7, CG12000 (Prosbeta7), RPN9, PROS45 (Rpt6), PROSbeta2, MOV34 (Rpn8), UCH-L3 (Uch-L5), RPT3, CG5384 (Usp14), PROS26 (Prosbeta6), TBP-1 (Rpt5), PROS28.1 (Prosalpha4), I(2)05070 (Prosbeta1), CG17331 (Prosbeta4), RPN7, MND, PROSalpha6 (Prosalpha1), PROS54 (Rpn10), RPN12
PMID: 16299518, 10458606, 10102270, 12231619, 9215627
Leads to: step 1
Leads on, in another pathway, to: Formation of the 'scaffold complex' (in Assembly of the CI containing complexes); CI75 transports from the cytosol to the nucleus (in N-HH ligand not bound to PTC receptor complex)

Participating genes (56): Apc, Apc2, Axn, CkIalpha, Cul1, Pka-C1, Pp2A-29B, Prosalpha1, Prosalpha2, Prosalpha4, Prosalpha5, Prosalpha6, Prosalpha7, Prosbeta1, Prosbeta2, Prosbeta3, Prosbeta4, Prosbeta5, Prosbeta6, Prosbeta7, Roc1a, RpL40, RpS27A, Rpn1, Rpn10, Rpn11, Rpn12, Rpn2, Rpn3, Rpn5, Rpn6, Rpn7, Rpn8, Rpn9, Rpt1, Rpt2, Rpt3, Rpt4, Rpt5, Rpt6, Sem1, SkpA, Ubi-p63E, Uch-L5, Usp14, arm, ci, cos, dco, eff, fu, mnd, mts, sgg, slmb, tws